Relations of Homo sapiens TRAP1 in Comparative Toxicogenomics Database, through Pathway Commons
Gene-to-gene relations here were derived automatically, often by joining two papers through a shared chemical. They need not mean that one gene acts on the other.

TRAP1 catalyses a step that precedes the step catalysed by COMT [PMID 11160877, 22319455]; IL1B [PMID 16927372]; MAOA [PMID 22319455, 26721607]; MAOB [PMID 22319455, 26721607, 30036687]; SCT [PMID 16168596, 22319455]; SULT1A1 [PMID 10623578, 22319455]; SULT1A3 [PMID 10623578, 11181495, 14570759, 19646966, 22319455].
TRAP1 changes the state of ATP5PF [PMID 15949477, 16927372]; BCL2 [PMID 16927372, 17136320]; BID [PMID 16927372, 19464277, 23660334]; CASP3 [PMID 15198987, 16927372, 17603292, 17853063, 19464277, 22319455 and 2 more]; DRD1 [PMID 12887611, 15985612, 22319455]; DRD2 [PMID 19439595, 22319455]; DRD3 [PMID 22319455, 30102254, 31323226]; DRD4 [PMID 22319455, 30102254, 31323226]; GCLC [PMID 22319455, 23377617]; HTR3A [PMID 17360702, 22319455]; HTR3B [PMID 17360702, 22319455]; IL2 [PMID 16927372, 22429591]; INS [PMID 18645345, 22319455]; MAPT [PMID 16180106, 22319455]; MMP2 [PMID 11929863, 16927372, 17561096]; PARP1 [PMID 15198987, 16927372, 17603292, 19410601, 22319455, 22987761 and 2 more]; PRNP [PMID 16927372, 19697239]; PTK2 [PMID 16124896, 16927372, 17136323, 17888894, 18194434, 19410601 and 8 more]; SLC18A2 [PMID 7912402, 22319455]; SOD1 [PMID 22319455, 23612299]; TP53 [PMID 16927372, 17136320, 22886373].
TRAP1 controls consumption of ethanol [PMID 16927372]; tyramine [PMID 22319455].
TRAP1 controls expression of BAX [PMID 33465424]; BCL2 [PMID 33465424]; CYCS [PMID 33465424]; DDIT3 [PMID 33465424]; HMOX1 [PMID 21366594]; HSPA5 [PMID 33465424]; SOD2 [PMID 16927372].
TRAP1 controls production of dopamine [PMID 22319455]; reactive oxygen species [PMID 16927372].
TRAP1 has its expression controlled by FGF2 [PMID 37664457]; INS [PMID 28628672]; PARG [PMID 25628927]; PINK1 [PMID 21366594]; TGFB1 [PMID 30165855]; TP53 [PMID 15016801].
TRAP1 has its state changed by OGA.
TRAP1 is affected by 17beta-estradiol [PMID 30165855]; 17beta-hydroxy-5alpha-androstan-3-one [PMID 16631469]; 2,3,7,8-tetrachlorodibenzodioxine [PMID 19770486, 20106945, 21215274, 21632981]; 2-amino-14,16-dimethyloctadecan-3-ol [PMID 32044396]; 3-isobutyl-1-methyl-7H-xanthine [PMID 28628672]; 4,4'-sulfonyldiphenol [PMID 28628672, 34186270]; 5-fluorouracil [PMID 34151400]; Arsenic Trioxide [PMID 22521957]; Bisphenol B [PMID 34186270]; CGP 52608 [PMID 28238834]; Delta(9)-tetrahydrocannabinol [PMID 18454173]; FR900359 [PMID 37730182]; Resveratrol [PMID 23557933]; acrolein [PMID 32699268, 32845096]; acrylamide [PMID 32763439]; aflatoxin B1 [PMID 30157460]; all-trans-retinoic acid [PMID 33167477]; alpha-pinene [PMID 32699268]; atrazine [PMID 22378314]; benzo[a]pyrene [PMID 25628927, 27901495]; benzo[e]pyrene [PMID 30157460]; bisphenol A [PMID 28628672, 31601247, 34186270]; bisphenol F [PMID 34186270]; cadmium atom [PMID 35301059]; cannabidiol [PMID 27714895].
TRAP1 is affected by casticin [PMID 27862857]; cisplatin [PMID 16061661, 17853063]; cobalt dichloride [PMID 19320972]; copper(II) sulfate [PMID 19549813]; crocidolite asbestos [PMID 29523930]; cyclosporin A [PMID 21163907]; desferrioxamine B [PMID 16927372]; dexamethasone [PMID 28628672]; dicrotophos [PMID 28302478]; diethyl maleate [PMID 17853063]; doxorubicin [PMID 17680992, 29803840]; enzyme inhibitor [PMID 23301498]; fulvestrant [PMID 31601247]; hydrogen peroxide [PMID 21366594]; indometacin [PMID 28628672]; ivermectin [PMID 32959892]; lithocholic acid [PMID 21224350]; methapyrilene [PMID 30157460]; methyl methanesulfonate [PMID 23649840]; ochratoxin A [PMID 33465424]; oleanolic acid [PMID 33465424]; ozone [PMID 32699268, 32845096]; paracetamol [PMID 22230336, 25704631]; perfluorooctanoic acid [PMID 26879310, 35123991]; pinostrobin [PMID 37777166].
TRAP1 is affected by potassium dichromate [PMID 11678601]; quercetin [PMID 19207037]; ribonucleotide; sodium arsenate [PMID 12727804]; sodium arsenite [PMID 12377979, 29361514, 34032870, 36209798]; temozolomide [PMID 31758290]; thapsigargin [PMID 22378314]; tunicamycin [PMID 22378314]; urethane [PMID 28818685]; valproic acid [PMID 24935251, 25979313, 29154799]; volatile organic compound [PMID 32699268]; vorinostat [PMID 20543569].
TRAP1 is in a complex with RORA.